Arabidopsis thaliana: enzymatic reactions outside pathways, EC 6.1

Source: AraCyc

Reactions:
- a tRNAVal + L-valine + ATP => an L-valyl-[tRNAVal] + pyrophosphate + AMP (EC 6.1.1.9; VALINE--TRNA-LIGASE-RXN)
   enzyme: valine--tRNA ligase, encoded by AT5G16715, AT1G14610, AT1G27160
